Reaction: CMP (MNXM1103302) + a ganglioside GD1a (MNXM1105968) = CMP-N-acetyl-beta-neuraminate (MNXM1103953) + a ganglioside GM1a (MNXM1105924)
Not balanced or not checked.
Compounds:
- CMP (MNXM1103302; chebi:60377), C9H12N3O8P, charge -2, SMILES NC1=NC(=O)N([C@@H]2O[C@H](COP(=O)([O-])[O-])[C@@H](O)[C@H]2O)C=C1
- a ganglioside GD1a (MNXM1105968; metacycM:N-ACETYLNEURAMINYL-ETCETERA-GLUCOSYLCERA), C67H111N4O39*, charge -2, SMILES [*]C(=O)N[C@@H](CO[C@@H]1O[C@H](CO)[C@@H](O[C@@H]2O[C@H](CO)[C@H](O[C@@H]3O[C@H](CO)[C@H](O)[C@H](O[C@@H]4O[C@H](CO)[C@H](O)[C@H](O[C@]5(C(=O)[O-])C[C@H](O)[C@@H](NC(C)=O)[C@H]([C@H](O)[C@H](O)CO)O5)[C@H]4O)[C@H]3NC(C)=O)[C@H](O[C@]3(C(=O)[O-])C[C@H](O)[C@@H](NC(C)=O)[C@H]([C@H](O)[C@H](O)CO)O3)[C@H]2O)[C@H](O)[C@H]1O)[C@H](O)/C=C/CCCCCCCCCCCCC
- CMP-N-acetyl-beta-neuraminate (MNXM1103953; chebi:57812), C20H29N4O16P, charge -2, SMILES CC(=O)N[C@H]1[C@H]([C@H](O)[C@H](O)CO)O[C@](OP(=O)([O-])OC[C@H]2O[C@@H](N3C=CC(N)=NC3=O)[C@H](O)[C@@H]2O)(C(=O)[O-])C[C@@H]1O
- a ganglioside GM1a (MNXM1105924; metacycM:CPD-7188), C56H95N3O31*, charge -1, SMILES [*]C(=O)N[C@@H](CO[C@@H]1O[C@H](CO)[C@@H](O[C@@H]2O[C@H](CO)[C@H](O[C@@H]3O[C@H](CO)[C@H](O)[C@H](O[C@@H]4O[C@H](CO)[C@H](O)[C@H](O)[C@H]4O)[C@H]3NC(C)=O)[C@H](O[C@]3(C(=O)[O-])C[C@H](O)[C@@H](NC(C)=O)[C@H]([C@H](O)[C@H](O)CO)O3)[C@H]2O)[C@H](O)[C@H]1O)[C@H](O)/C=C/CCCCCCCCCCCCC

The same reaction in each source database:
- MetaCyc: CMP-N-acetyl-beta-neuraminate + a ganglioside GM1a => a ganglioside GD1a + CMP + H+

Names: beta-D-galactosyl-(1->3)-N-acetyl-beta-D-galactosaminide alpha-2,3-sialyltransferase
EC numbers: 2.4.3.2 (beta-D-galactosyl-(1->3)-N-acetyl-beta-D-galactosaminide alpha-2,3-sialyltransferase)
Source identifiers: MetaCyc 2.4.99.2-RXN
MetaNetX MNXR189989
